Isl1 (ISL1 transcription factor, LIM/homeodomain)
Mus musculus, TRRUST v2

Content: regulatory links found by sentence-based text mining and checked by hand

Activated targets (5):
- Pou4f2 (POU domain, class 4, transcription factor 2): PMID 18460603
- Pbx1 (pre B cell leukemia homeobox 1): PMID 23054727
- Fgf10 (fibroblast growth factor 10): PMID 23093675, 22411555
- Msx1 (msh homeobox 1): PMID 12900460
- Arx (aristaless related homeobox): PMID 21388963

Repressed targets (2):
- Tbx5 (T-box 5): PMID 24147056
- Mef2c (myocyte enhancer factor 2C): PMID 24147056
